MNXR97098: Diacylglycerol kinase (n-C18:0)

Reaction: H(+) + ATP + 1,2-dioctadecanoylglycerol = ADP + 3-(Phosphonooxy)-1,2-propanediyl dioctadecanoate
Mass and charge balanced.
Compounds:
- H(+) (MNXM1; mnx:PROTON), H, charge 1, SMILES [H+]
- ATP (MNXM3; chebi:30616), C10H12N5O13P3, charge -4, SMILES NC1=NC=NC2=C1N=CN2[C@@H]1O[C@H](COP(=O)([O-])OP(=O)([O-])OP(=O)([O-])[O-])[C@@H](O)[C@H]1O
- 1,2-dioctadecanoylglycerol (MNXM4217; chebi:234601), C39H76O5, charge 0, SMILES CCCCCCCCCCCCCCCCCC(=O)OCC(CO)OC(=O)CCCCCCCCCCCCCCCCC
- ADP (MNXM40333; chebi:456216), C10H12N5O10P2, charge -3, SMILES NC1=NC=NC2=C1N=CN2[C@@H]1O[C@H](COP(=O)([O-])OP(=O)([O-])[O-])[C@@H](O)[C@H]1O
- 3-(Phosphonooxy)-1,2-propanediyl dioctadecanoate (MNXM737489; chebi:176709), C39H77O8P, charge 0, SMILES CCCCCCCCCCCCCCCCCC(=O)OCC(COP(=O)(O)O)OC(=O)CCCCCCCCCCCCCCCCC

The same reaction in each source database:
- BiGG DAGK180 (Diacylglycerol kinase (n-C18:0)): ADP C10H12N5O10P2 + H+ + 1,2-dioctadecanoyl-sn-glycerol 3-phosphate = 1,2-Diacyl-sn-glycerol (dioctadecanoyl, n-C18:0) + ATP C10H12N5O13P3
- VMH DAGK180: 1,2-Diacyl-sn-glycerol (dioctadecanoyl, n-C18:0) + ATP => h + ADP + 1,2-dioctadecanoyl-sn-glycerol 3-phosphate
